A KEGG ortholog group

[Pathways]
Viral genome structure (map03230)
Viral replication (map03240)
Virion - Coronavirus (map03262)
Coronavirus disease - COVID-19 (map05171)

[Functional classification]
KEGG Orthology (KO) > Brite Hierarchies > Viral protein families > Viral proteins
Viral proteins > +ssRNA viruses > Coronavirus

The ortholog described above: SARS coronavirus proofreading exoribonuclease
KEGG ortholog K25023
Symbol: nsp14
EC: 3.1.13.-

[Cross-references]
GO: 0004532

[References]
Yoshimoto FK. The Proteins of Severe Acute Respiratory Syndrome Coronavirus-2 (SARS CoV-2 or n-COV19), the Cause of COVID-19. Protein J 39:198-216 (2020) doi:10.1007/s10930-020-09901-4
